Rimocidin biosynthetic gene cluster from Streptomyces diastaticus (MIBiG BGC0000138)

Organism: Streptomyces diastaticus (NCBI taxon 1956)
Biosynthetic class: PKS
Locus: AY442225.1
Annotation: completeness unknown, quality questionable.

Compounds
- Rimocidin: C39H61NO14, 767.4092 Da; SMILES CCC[C@@H]1C/C=C/C=C/C=C/C=C/[C@@H](C[C@H]2[C@@H]([C@H](C[C@](O2)(C[C@H](CCCC(=O)C[C@H]([C@@H](C(=O)O1)CC)O)O)O)O)C(=O)O)O[C@H]3[C@H]([C@H]([C@@H]([C@H](O3)C)O)N)O; bioactivity: Antifungal; structure evidence: Total synthesis [doi:10.1021/ol034989g]; database ids pubchem:6440843, npatlas:NPA020400

Genes, in cluster order
- rimB (AAR16514.1): RimB. predicted role: biosynthetic, additional; domain order PKS_KR - PKS_PP - PKS_Docking_Cterm
- rimC (AAR16515.1): RimC
- rimD (AAR16516.1): RimD
- rimE (AAR16517.1): RimE. predicted role: biosynthetic, additional
- rimF (AAR16518.1): RimF. predicted role: biosynthetic, additional; domains DegT_DnrJ_EryC1, Aminotran_1_2, Aminotran_5
- rimG (AAR16519.1): RimG. predicted role: biosynthetic, additional; domains p450
- rimH (AAR16520.1): RimH. predicted role: other
- rimA (AAR16521.1): RimA. predicted role: biosynthetic; domain order AMP-binding - PKS_PP - PKS_KS(Modular-KS) - PKS_AT - PKS_PP
- orf1 (AAR16522.1): ORF1
- rimJ (AAR16523.1): RimJ. predicted role: biosynthetic, additional; domain order PKS_ER
- rimK (AAR16524.1): RimK

References: doi:10.1021/ol034989g, doi:10.1111/jam.13071